mmu-miR-302a-3p
Mus musculus, miRTarBase

Content: experimentally tested microRNA to target interactions; genes are those of the organism named

Repressed targets with strong evidence (4):
- Ccnd1 (cyclin D1): ChIP-seq, Flow, Immunohistochemistry, Luciferase reporter assay, qRT-PCR, Western blot; PMID 24578347
- Foxo1 (forkhead box O1): Luciferase reporter assay, Western blotting, Immunoprecipitaion (IP), qRT-PCR; PMID 33372619
- Lats2 (large tumor suppressor 2): Luciferase reporter assay, Microarray, qRT-PCR, Western blot (site GUACAGUAUGGAAAGAGCACUUA, UGUGUUGUAUCUGAUAGCACUUG); PMID 22828209
- Nr2f2 (nuclear receptor subfamily 2, group F, member 2): qRT-PCR, Luciferase reporter assay, Western blot (site GCACUU); PMID 25215426

Weak evidence from HITS-CLIP, PMID 21258322 (61):
A830018L16Rik Abl2 Acat1 Adarb1 Anapc16 Asxl2 Ca5b Camk4 Cd300a Chek2 Chic1 Chrnb4 Cntn2 Cxcl11 Ddx11 Diaph2 Dkc1 Elf1 Emc8 Ercc4 Fbxl3 Gabpb2 Gad2 Glrx2 Glyctk
Grm1 H2-T3 Hecw1 Hpgds Hyal1 Il10rb Kif5b Lpl Luc7l2 Magt1 Mau2 Mc1r Mpp7 Mpv17 Mtif2 Nav1 Nol10 Npy1r Nucleolin Ogdh Ppp2r3d Pwwp2a Samd8 Slc6a2 Stxbp4
Tmem245 Tmlhe Tns4 Tprkb Trim56 Ubxn2a Usp45 Ybey Zfp607b Zfp866 Zfp882

Weak evidence from HITS-CLIP, PMID 23142080 (2):
Fam168b, Galnt4

Weak evidence from HITS-CLIP, PMID 23597149 (2):
Mup13, Mup7

Weak evidence from HITS-CLIP, PMID 25083871 (4):
Zfp568, Nfatc3, Myl6b, Zbtb41
